CHEK2 (Homo sapiens): relations recorded in Comparative Toxicogenomics Database
This database curates links between chemicals and genes. Its gene-to-gene pairs are inferred by rule, often only because both genes are linked to the same chemical, so the cited papers may not show a direct effect.

CHEK2 changes the state of CDC25C [PMID 7982962, 9278511, 9278512, 9543386, 9836640, 9889122 and 74 more]; ELAVL1 [PMID 17317627, 19528229, 21745814, 21862584, 23186163, 24865968 and 4 more].
CHEK2 controls expression of E2F1 [PMID 26921499]; RIPK2 [PMID 24865968]; RRM2B [PMID 26921499]; TP53 [PMID 26921499]; TRIM28 [PMID 25977998].
CHEK2 has its expression controlled by ATM [PMID 21184746]; TNF [PMID 30096344]; TP53 [PMID 20803015].
CHEK2 has its state changed by AKT1 [PMID 15930307]; APOBEC3B [PMID 34998823]; APOBEC3C [PMID 31664825]; ATM [PMID 9836640, 10097108, 10435585, 10744722, 10973490, 11025670 and 207 more]; ATR [PMID 10744722, 10973490, 11025670, 11085506, 11096068, 11390408 and 199 more]; BMI1 [PMID 21445297]; MGMT [PMID 26208482]; MSH2 [PMID 21285353]; OGT [PMID 23029544]; PPM1D [PMID 18482988]; PRKDC [PMID 10744722, 10973490, 11025670, 11085506, 11096068, 11390408 and 201 more]; UNG [PMID 34998823].
CHEK2 is affected by (1S)-bornane-2,3-dione [PMID 26658076]; (S)-naringenin [PMID 36235125]; 1,2,5,6,9,10-hexabromocyclododecane [PMID 32466334]; 17beta-estradiol [PMID 23373633, 24349563, 32145629]; 17beta-hydroxy-17-methylestra-4,9,11-trien-3-one [PMID 21134073, 23272087]; 17beta-hydroxy-5alpha-androstan-3-one [PMID 21134073]; 2-(2-amino-3-methoxyphenyl)chromen-4-one [PMID 19038232]; 4-methoxy-TEMPO [PMID 28993908]; 4-nonylphenol [PMID 32466334]; 4-tert-octylphenol [PMID 32466334]; 5-fluorouracil [PMID 21613406]; Aflatoxin B2 alpha [PMID 30157460]; Aflatoxin G1 [PMID 23907605]; Anthocyanins [PMID 27444805]; Arsenic Trioxide [PMID 16891316, 18482988, 22521957, 30012499]; CGP 52608 [PMID 28238834]; CX-5461 [PMID 28211448]; Copper [PMID 20931265, 30911355]; Decamethylcyclopentasiloxane [PMID 27601420]; Enterolactone [PMID 19167446]; FR900359 [PMID 37730182]; GW 4064 [PMID 31437187]; Goe 6976 [PMID 17320279]; Gold [PMID 36057382]; KU-55933 [PMID 19111594, 20150440, 22119920, 24933654, 25977998, 26208482 and 1 more].
CHEK2 is affected by L-ascorbic acid [PMID 25977998, 31388677]; Licochalcone B [PMID 35948134]; N-acetyl-L-cysteine [PMID 15489221, 23274516, 24792323, 24933654, 31715134]; NORCANTHARIDIN [PMID 21266192]; Nicotine [PMID 23907605]; Nonidet P-40 [PMID 26552463]; PhIP [PMID 32466334]; Platinum [PMID 21107699]; Resveratrol [PMID 15975956, 19167446, 20080969, 23152798, 23445485, 23522185 and 1 more]; S-butyl-DL-homocysteine (S,R)-sulfoximine [PMID 25977998]; T-2 toxin [PMID 20150440]; U0126 [PMID 19038232]; Vincristine [PMID 23649840]; acetylsalicylic acid [PMID 20457246]; acrolein [PMID 34958888]; aphidicolin; aristolochic acid A [PMID 33212167]; aristolochic acids [PMID 24792323]; artesunate [PMID 31664825]; benzo[a]pyrene [PMID 20064835, 21802500]; berberine [PMID 23747414]; bis(2-chloroethyl) sulfide [PMID 22119920]; bis(2-ethylhexyl) phthalate [PMID 30720231]; bisphenol A [PMID 23788033, 25181051, 25344109, 31601247, 32466334, 34947998 and 3 more]; bleomycin A2 [PMID 24933654].
CHEK2 is affected by busulfan [PMID 20933509]; caffeine [PMID 10531013, 15975956, 16777994, 18158334, 19038232, 23274516]; calcitriol [PMID 21592394]; camptothecin [PMID 21646468, 25269479, 25977998, 30720231]; cannabidiol [PMID 30096889, 36519830]; capsaicin [PMID 19502594]; casticin [PMID 29098808]; chelator [PMID 30911355]; chromium(6+) [PMID 31388677]; cisplatin [PMID 21107699, 21285353, 21324906, 21445297, 21592546, 21750216 and 3 more]; clofarabine [PMID 20933509]; copper(II) sulfate [PMID 19549813]; coumestrol [PMID 19167446]; curcumin [PMID 21134073]; decabromodiphenyl ether [PMID 24834073]; diethyl sulfate [PMID 23830811]; digitoxin [PMID 22037315]; dihydroxyacetone [PMID 32506039]; dimethyl sulfoxide [PMID 24834073]; dioscin [PMID 29990575]; dorsomorphin [PMID 23274516]; doxorubicin [PMID 15489221, 17085670, 17320279, 18347191, 19801496, 21646468 and 4 more]; etoposide [PMID 21186793, 22242153, 26259609]; fisetin [PMID 28181380]; flavanones [PMID 21616090].
CHEK2 is affected by floxuridine [PMID 21613406, 22194930]; flutamide [PMID 21134073]; formaldehyde [PMID 23649840]; genistein [PMID 19038232]; gingerol [PMID 28988496]; hellebrigenin [PMID 24954031]; hexamethylcyclotrisiloxane [PMID 27601420]; hydrogen peroxide [PMID 24933654, 26208482]; hydroxyurea [PMID 32466334]; irinotecan [PMID 22898888]; isoflavones [PMID 21134073]; isosilybin A [PMID 18435416]; lead(0) [PMID 22313790]; leptomycin B [PMID 20803015]; levonorgestrel [PMID 19074003]; melphalan [PMID 26208482]; metformin [PMID 29309887]; methoxsalen [PMID 23907605]; methoxychlor [PMID 32466334]; mitomycin C [PMID 26208482]; mono(2-ethylhexyl) phthalate [PMID 28988496]; morin [PMID 28689916]; myristicin [PMID 24792648]; octamethylcyclotetrasiloxane [PMID 27601420]; oxaliplatin [PMID 21750216].
CHEK2 is affected by paclitaxel [PMID 29309887]; paracetamol [PMID 22230336]; potassium chromate [PMID 25977998]; quercetin [PMID 19009557]; rigosertib [PMID 21646468]; ruxolitinib [PMID 30012499]; selinexor [PMID 37899423]; silibinin [PMID 16777994, 18435416]; silicon dioxide [PMID 25895662]; silver molecular entity [PMID 30096344]; silver(1+) nitrate [PMID 22831968]; sodium arsenite [PMID 18996350, 24106086, 24865968, 29039521]; sterigmatocystin [PMID 26914363]; sunitinib [PMID 31533062]; temozolomide [PMID 15930307, 23522185]; testosterone [PMID 21592394]; testosterone undecanoate [PMID 19074003]; thiosemicarbazone [PMID 20931265]; trichostatin A [PMID 23770000]; urethane [PMID 28818685]; usnic acid [PMID 27369375, 31715134]; valproic acid [PMID 29154799]; wortmannin [PMID 19111594, 22119920]; zidovudine [PMID 19541796]; zinc pyrithione [PMID 21424779].
CHEK2 is in a complex with RORA.